Indacrinone (USAN/INN)
KEGG drug D04520

Properties:
* Formula: C18H14Cl2O4
* Exact mass: 364.0269
* Mol weight: 365.2074

Efficacy:
* Antihypertensive, Diuretic

Class:
* Cardiovascular agent
* DG01748  Loop diuretic

Classification:
* Drug groups > Cardiovascular agent > DG01748  Loop diuretic

Comment:
* Loop diuretic

Cross-references:
* CAS: 57296-63-6
* PubChem: 47206367
* LigandBox: D04520
* NIKKAJI: J327.967G
